# Steroid hormone biosynthesis, cholesterol to pregnenolone/progesterone
KEGG network element N00759, Homo sapiens
Type: Reference

Definition:
Cholesterol -- CYP11A1 -> Pregnenolone -- HSD3B1/2 -> Progesterone

Steps:
1) Cholesterol is converted or moved to Pregnenolone by CYP11A1.
2) Pregnenolone is converted or moved to Progesterone by HSD3B1/2 (HSD3B1, HSD3B2).

Metabolites:
Cholesterol (C00187)
Pregnenolone (C01953)
Progesterone (C00410)

Genes:
CYP11A1; cytochrome P450 family 11 subfamily A member 1 (GeneID 1583)
HSD3B1; hydroxy-delta-5-steroid dehydrogenase, 3 beta- and steroid delta-isomerase 1 (GeneID 3283)
HSD3B2; hydroxy-delta-5-steroid dehydrogenase, 3 beta- and steroid delta-isomerase 2 (GeneID 3284)

Network maps:
Steroid hormone biosynthesis (nt06019)

Pathways:
Steroid hormone biosynthesis (hsa00140)
